# lacI regulon

Organism: Escherichia coli K-12 MG1655
Source: CoryneRegNet 7

Repressed targets (3):
Operon starting at b0344
  - lacA (b0342), galactoside O-acetyltransferase: experimental (RegulonDB)
  - lacZ (b0344), beta-galactosidase: site AAATGTGAGCGAGTAACAACC and AATTGTTATCCGCTCACAATT and AATTGCGTTGCGCTCACTGCC, experimental (RegulonDB)
  - lacY (b0343), lactose permease: experimental (RegulonDB)

Regulator gene: b0345, DNA-binding transcriptional repressor LacI
